assimilatory sulfate reduction I

Organism: Escherichia coli K-12 MG1655
Source: EcoCyc 27.1

Reactions in order:
[sulfate activation for sulfonation]
1. H+ + sulfate + ATP => adenosine 5'-phosphosulfate + diphosphate (EC 2.7.7.4; SULFATE-ADENYLYLTRANS-RXN)
   enzyme: sulfate adenylyltransferase, encoded by cysN (b2751) + cysD (b2752); evidence: experimental, PMID 2828368. Note: Studies using the hydrolysis-resistant nucleotide analogues AMPCPP and GMPPNP demonstrated that GTP hydrolysis precedes scision of the α-β bond of ATP. Product inhibition studies indicate that PPi release occurs prior to the addition of sulfate and APS formation [PMID 8117661].
2. adenosine 5'-phosphosulfate + ATP => H+ + 3'-phosphoadenylyl-sulfate + ADP (EC 2.7.1.25; ADENYLYLSULFKIN-RXN)
   enzyme: adenylyl-sulfate kinase, encoded by cysC (b2750); cofactors: Mg2+; inhibited by adenosine 5'-phosphosulfate (competitive), 3'-phosphoadenylyl-sulfate, MgADP (competitive), MgADP; Km 3'-phosphoadenylyl-sulfate 370 µM, adenosine 5'-phosphosulfate 0.5 µM, ATP 10 µM, adenosine 5'-phosphosulfate 0.25 µM; evidence: experimental, PMID 1332767, 2549047
3. 3'-phosphoadenylyl-sulfate + a reduced thioredoxin => adenosine 3',5'-bisphosphate + sulfite + an oxidized thioredoxin + 2 H+ (EC 1.8.4.8; 1.8.4.8-RXN)
   enzyme: phosphoadenosine phosphosulfate reductase, encoded by cysH (b2762); inhibited by adenosine 3',5'-bisphosphate (competitive); Km reduced thioredoxin 2 34.2 µM, reduced thioredoxin 1 13.7 µM, reduced glutaredoxin 1 14.9 µM, 3'-phosphoadenylyl-sulfate 22.5 µM, 3'-phosphoadenylyl-sulfate 10 µM, a reduced thioredoxin 23 µM; kcat 3'-phosphoadenylyl-sulfate 3.5 /s; evidence: experimental, PMID 7588765, 10075658
4. 5 H+ + 3 NADPH + sulfite => 3 H2O + 3 NADP+ + hydrogen sulfide (EC 1.8.1.2; SULFITE-REDUCT-RXN)
   enzyme: assimilatory sulfite reductase (NADPH), encoded by cysI (b2763) + cysJ (b2764); cofactors: [4Fe-4S] iron-sulfur cluster, FAD, FMN, siroheme; inhibited by p-chloromercuriphenylsulfonate, NADP+ (competitive), hydrogen cyanide (competitive), Co2+, arsenite (competitive); Km sulfite 12 µM, NADPH 4.5 µM, sulfite 4.3 µM; evidence: experimental, PMID 8360156. Note: The E. coli B enzyme was first purified and extensively characterized [PMID 14463130, 14085404, 4144254, 4144546, 4150390, 4150391, 4150392, 4150393].

Genes (8): cysN, cysD, cysC, cysH, cysI, cysJ, trxC, trxA

Identifier: SO4ASSIM-PWY
Pathway class: Assimilatory Sulfate Reduction
Part of: superpathway of sulfate assimilation and cysteine biosynthesis
Sub-pathways: sulfate activation for sulfonation
Linked pathways: hydrogen sulfide -> L-cysteine biosynthesis I
Evidence: experimental

Summary:
General Background

Sulfur is an essential nutrient for all life forms. Plants, fungi, and many bacteria reduce inorganic sulfate to sulfide to cover their need for the element. Before the sulfur can be assimilated into biosynthetic pathways it needs to be reduced to hydrogen sulfide. Pathways catalyzing the reduction of sulfate to sulfide for the purpose of incorporation into newly synthesized molecules are called pathways of assimilatory sulfate reduction. In addition, certain organisms can use sulfate as an alternative electron acceptor in the absence of oxygen. Pathways of sulfate reduction for the purpose of energy production are called pathways of dissimilatory sulfate reduction.

The reduction of sulfate to sulfite requires two electrons at a standard redox potential (E0') of -516 mV, which is too high for physiological electron carriers [PMID 860983]. The problem is solved by the activation of the sulfate, by forming a mixed anhydride between phosphate and sulfate as in adenosine 5'-phosphosulfate (APS) or 3'-phosphoadenylyl-sulfate (PAPS). This linkage lowers the potential to E0' = -60 mV, which is easily covered by thiols or pyrimidine nucleotides [PMID 14627706].

About This Pathway

In many bacteria and lower eukaryotes, assimilatory sulfate reduction proceeds via activation of sulfate to APS by the enzyme sulfate adenylyltransferase (also known as ATP sulfurylase). This enzyme has an unfavorable equilibrium (Keq ~ 10^-7 M) in the direction of APS formation, and it has been postulated that the reaction is driven by the hydrolysis of PPi by a ubiquitous inorganic pyrophosphatase [PMID 2821345]. In Escherichia coli it was found that the enzymes couples the formation of APS to hydrolysis of GTP [PMID 8117661].

Following sulfate activation, the pathway consists of phosphorylation of APS to PAPS, which is catalyzed by adenylyl-sulfate kinase (APS kinase), reduction to sulfite, which is catalyzed by the thioredoxin (or glutaredoxin)-dependent phosphoadenosine phosphosulfate reductase (PAPS reductase), and a final reduction of sulfite to sulfide, catalyzed by a assimilatory sulfite reductase (NADPH).
